Lipoprotein biosynthesis (diacylglyceryl transfer) in Streptococcus pneumoniae (strain Taiwan19F-14)

Class: Protein modification

Member: Phosphatidylglycerol--prolipoprotein diacylglyceryl transferase, gene lgt (SPT_0862), UniProt C1CQU5, EC 2.5.1.145
  L-cysteinyl-[prolipoprotein] + a 1,2-diacyl-sn-glycero-3-phospho-(1'-sn-glycerol) = an S-1,2-diacyl-sn-glyceryl-L-cysteinyl-[prolipoprotein] + sn-glycerol 1-phosphate + H(+) [RHEA:56712]
  Location: Cell membrane; Multi-pass membrane protein
  Evidence for the pathway: by sequence model
